Cacna2d1 (MGI:MGI:88295)
GO-CAM causal activity model. Organism: Mus musculus.

Annotated activities:
- Cacna2d1 acts causally upstream of or within regulation of calcium ion transport [mutant phenotype: PMID 15536090]
- Cacna2d1 has protein binding; input Htt [physical interaction: PMID 17500595]
Other statements:
- Cacna2d1 (located in T-tubule) [direct assay: PMID 15536090]
- Cacna2d1 (located in sarcoplasmic reticulum) [direct assay: PMID 15536090]